A drug

Properties
  Formula: C37H72N4O5S
  Exact mass: 684.5223
  Mol weight: 685.06

Efficacy
  Antiobesity

Targets
  PTPN1

This drug is Trodusquemine (USAN/INN).
KEGG drug D06252

Classification
  Target-based classification of drugs > Enzymes > Hydrolases (EC3) > Phosphatases > PTPN1

Comment
  Treatment of medically significant obesity

Cross-references
  CAS: 186139-09-3
  PubChem: 47207910
  LigandBox: D06252
